Relations of Homo sapiens (S)-3-hydroxylauroyl-CoA in Recon X, through Pathway Commons
These relations were computed from reaction records, so a cited paper may support only one of the underlying steps.

(S)-3-hydroxylauroyl-CoA is produced from 3-hydroxydodecanoylcarnitine [PMID 44]; 3-oxolauroyl-CoA [PMID 1550553, 1651711, 7150615, 8188243, 8687463, 9553139 and 2 more]; FAD [PMID 1730577]; coenzyme A(4-) [PMID 44]; lauroyl-CoA(4-) [PMID 1730577]; trans-dodec-2-enoyl-CoA(4-) [PMID 8012501, 8188243, 13295248].
(S)-3-hydroxylauroyl-CoA is used to produce 3-hydroxydodecanoylcarnitine [PMID 44]; 3-oxolauroyl-CoA [PMID 1550553, 1651711, 7150615, 8188243, 8687463, 9553139 and 2 more]; coenzyme A(4-) [PMID 44]; trans-dodec-2-enoyl-CoA(4-) [PMID 8012501, 8188243].
(S)-3-hydroxylauroyl-CoA reacts with (R)-carnitine [PMID 44].